Pathway figure: Intracellular Ca2+signalling in alcoholic acute pancreatitis
Paper: Intracellular Ca2+ Signalling in the Pathogenesis of Acute Pancreatitis: Recent Advances and Translational Perspectives. Petra Pallagi, et al. Int J Mol Sci. 2020 Jun;21(11):4005. PMC7312053, F2
Possible Homo sapiens genes, matched automatically to the figure's text: CFTR, ORAI1, ATP2A1, ATP2A2, ATP2A3

Caption: Intracellular Ca2+signalling in alcoholic acute pancreatitis. In the pancreas, non-oxidative ethanol metabolism is the dominant metabolic pathway mediated by enzymes with fatty acid ethyl ester (FAEE) synthase activity, which combine ethanol and fatty acids to generate FAEE. In pancreatic acinar cells, FAEEs are accumulated in the mitochondria and their local breakdown leads to localised high concentrations of fatty acids. Similar to bile acids, FAEEs induce sustained [Ca2+]i elevation and drop of cellular ATP leading to necrosis. In addition, alcohol and fatty acids inhibit fluid and HCO3- secretion in the pancreatic ductal epithelia, mainly due to the impaired expression and function of the cystic fibrosis transmembrane conductance regulator (CFTR).
